ST14 (suppression of tumorigenicity 14 (colon carcinoma))
Signalling relations curated in SPIKE. Organism: Homo sapiens.

Upstream: MIR27B inhibits (-) ST14. Luciferase activity assay [Wang 2009, PMID 19546220]
Interacts with: SPINT1 (IP) [PMID 16713569]